S-(S-glutathionyl)-L-cysteine residue (cpd38811) in ModelSEED biochemistry

formula C13H20N4O7R2S2, charge 0; SMILES *[NH2+][C@@H](CSSC[C@H](NC(=O)CC[C@H]([NH3+])C(=O)[O-])C(=O)NCC(=O)[O-])C(*)=O

Synonyms: a [1-Cys-peroxiredoxin]-(glutathion-S-yl)-L-cysteine; a [glutathione-S-transferase]-(glutathion-S-yl)-L-cysteine

MetaCyc 1-Cys-Peroxiredoxin-S-S-G, GST-S-glutathione; ChEBI 146199

Formed in:
- GSH + Acceptor + L-Cysteine-Desulfurases <=> Donor-H2 + S-(S-glutathionyl)-L-cysteine residue (rxn58677)
Consumed in:
- GSH + S-(S-glutathionyl)-L-cysteine residue <=> L-Cysteine-Desulfurases (rxn60722)